Curated chemical-gene interactions, Comparative Toxicogenomics Database
Organism: Homo sapiens

The compound results in decreased activity of protein:
- PTPN1 (PMID 16356713)

Compound: sanggenon G (MeSH C579694)
